Complement alternative activation pathway with corresponding receptors and mouse knockout phenotypes
Bile Acids, FXR, and Metabolic Effects of Bariatric Surgery. Olivier F. Noel, et al. J Obes. 2016;2016:4390254. PMC4783581, Figure 3

Automatic matches of the figure's words to Homo sapiens gene names (unchecked): C5AR1, C3, C3AR1
